Pathway figure: Biosynthesis pathway of allomelanin (1,8-DHN melanin) via the polyketide synthase (PKS) and pyomelanin derived from homogentisic acid
Paper: Regulation of melanin production in fungi. Kamaldeep Chhoker, et al. Front Fungal Biol. 2025;6(NA). PMC12426039, F1

Caption: Biosynthesis pathway of allomelanin (1,8-DHN melanin) via the polyketide synthase (PKS) and pyomelanin derived from homogentisic acid. Pathways adapted from Suthar et al. (2023)
